Reaction: S-adenosyl-L-methionine:loganate 11-O-methyltransferase
KEGG reaction R03554

Equation
S-Adenosyl-L-methionine + Loganate <=> S-Adenosyl-L-homocysteine + Loganin

Compounds
* S-Adenosyl-L-methionine (C00019, C15H22N6O5S)
* S-Adenosyl-L-homocysteine (C00021, C14H20N6O5S)
* Loganin (C01433, C17H26O10)
* Loganate (C01512, C16H24O10)

Substrate-product pairs
* S-Adenosyl-L-methionine / S-Adenosyl-L-homocysteine (RC00003)
* Loganin / Loganate (RC00460)

Pathways
* Monoterpenoid biosynthesis (map00902)
* Biosynthesis of secondary metabolites (map01110)

Enzymes
* loganate O-methyltransferase (EC 2.1.1.50)

Orthologs
* loganate O-methyltransferase (LAMT, K28464)

Comment
* irreversible

Cross-references
* RHEA: 12511
